One subsystem of Moore2023 - Gloeocapsopsis dulcis model  (BioModels MODEL2303050001), a genome-scale metabolic model of Gloeocapsopsis dulcis: 22 reactions.
The model assigns no subsystems; reactions are grouped by the KEGG pathway of their KEGG reaction, so a group may be only a fragment of its pathway.

reaction | equation | compartment | EC | gene rule | PMID
Sarcosine:oxygen oxidoreductase (demethylating) | H2O + O2 + Sarcosine -> H2O2 + Glycine + Formaldehyde | cytosol | 1.5.3.1 | - | -
glycine:lipoylprotein oxidoreductase (decarboxylating and acceptor-aminomethylating) | Glycine + H+ + Lipoylprotein -> CO2 + S-Aminomethyldihydrolipoylprotein | cytosol | 1.4.4.2 | - | -
S-aminomethyldihydrolipoylprotein:(6S)-tetrahydrofolate aminomethyltransferase (ammonia-forming) | Tetrahydrofolate + S-Aminomethyldihydrolipoylprotein -> NH3 + 5-10-Methylenetetrahydrofolate + Dihydrolipolprotein | cytosol | 2.1.2.10 | - | -
5,10-Methylenetetrahydrofolate:glycine hydroxymethyltransferase | H2O + Glycine + 5-10-Methylenetetrahydrofolate <-> L-Serine + Tetrahydrofolate | cytosol | 2.1.2.1 | - | -
L-serine hydro-lyase (adding homocysteine; L-cystathionine-forming) | L-Serine + Homocysteine <-> H2O + (2R)-2-azaniumyl-4-{[(2R)-2-azaniumyl-2-carboxylatoethyl]sulfanyl}butanoate | cytosol | 4.2.1.22 | - | -
L-serine hydro-lyase [adding 1-C-(indol-3-yl)glycerol 3-phosphate; L-tryptophan and glyceraldehyde-3-phosphate-forming] | L-Serine + Indoleglycerol phosphate -> H2O + L-Tryptophan + Glyceraldehyde3-phosphate | cytosol | 4.2.1.20 | - | -
L-serine ammonia-lyase | L-Serine -> NH3 + Pyruvate | cytosol | 4.3.1.17, 4.3.1.19 | - | -
L-Serine:pyruvate aminotransferase | Pyruvate + L-Serine <-> L-Alanine + Hydroxypyruvate | cytosol | 2.6.1.51 | - | -
dihydrolipoylprotein:NAD+ oxidoreductase | NAD + Dihydrolipolprotein <-> NADH + H+ + Lipoylprotein | cytosol | 1.8.1.4 | - | -
Acetyl-CoA:glycine C-acetyltransferase | Acetyl-CoA + Glycine -> CoA + L-2-Amino-acetoacetate | cytosol | 2.3.1.29 | - | -
glycine:oxygen oxidoreductase (deaminating) | H2O + O2 + Glycine -> NH3 + H2O2 + Glyoxalate | cytosol | 1.4.3.19, 1.4.3.2, 1.4.3.3 | - | -
2-Phospho-D-glycerate 2,3-phosphomutase | 2-Phospho-D-glycerate <-> 3-Phosphoglycerate | cytosol | 5.4.2.11, 5.4.2.1, 5.4.2.12 | - | -
3-Phospho-D-glycerate:NAD+ 2-oxidoreductase | NAD + 3-Phosphoglycerate <-> NADH + H+ + 3-Phosphonooxypyruvate | cytosol | 1.1.1.95 | - | -
L-Homoserine:NAD+ oxidoreductase | NAD + L-Homoserine <-> NADH + H+ + L-Aspartate4-semialdehyde | cytosol | 1.1.1.3 | - | -
L-Homoserine:NADP+ oxidoreductase | NADP + L-Homoserine <-> NADPH + H+ + L-Aspartate4-semialdehyde | cytosol | 1.1.1.3 | - | -
choline dehydrogenase | NAD + Choline <-> NADH + H+ + Betaine aldehyde | cytosol | 1.1.1.1 | - | -
ATP:L-aspartate 4-phosphotransferase | ATP + L-Aspartate <-> ADP + 4-Phospho-L-aspartate | cytosol | 2.7.2.4 | - | -
L-Aspartate-4-semialdehyde:NADP+ oxidoreductase (phosphorylating) | NADPH + H+ + 4-Phospho-L-aspartate -> NADP + Phosphate + L-Aspartate4-semialdehyde | cytosol | 1.2.1.11 | - | -
ATP:L-homoserine O-phosphotransferase | ATP + L-Homoserine -> ADP + H+ + O-Phospho-L-homoserine | cytosol | 2.7.1.39 | - | -
O-phospho-L-homoserine phosphate-lyase (adding water;L-threonine-forming) | H2O + O-Phospho-L-homoserine -> Phosphate + L-Threonine | cytosol | 4.2.3.1, 4.2.99.2 | - | -
L-threonine ammonia-lyase (2-oxobutanoate-forming) | L-Threonine -> NH3 + 2-Oxobutyrate | cytosol | 4.3.1.19 | - | -
Aminoacetone:oxygen oxidoreductase(deaminating)(flavin-containing) | H2O + O2 + Aminoacetone -> NH3 + H2O2 + 2-Oxopropanal | cytosol | 1.4.3.21, 1.4.3.4 | - | -

Subsystem: Glycine, serine and threonine metabolism